S-adenosyl-L-methionine biosynthesis in Streptococcus equi subsp. zooepidemicus (strain H70)

Class: Amino-acid biosynthesis

Sub-pathway: S-adenosyl-L-methionine from L-methionine
Step 1 of 1: S-adenosylmethionine synthase, gene metK (SZO_13190), UniProt C0MCM1, EC 2.5.1.6
  L-methionine + ATP + H2O = S-adenosyl-L-methionine + phosphate + diphosphate [RHEA:21080]
  Cofactors: Mg(2+), K(+)
  Location: Cytoplasm
  Evidence for the pathway: by sequence model
